Inosine Diphosphate
Homo sapiens, Comparative Toxicogenomics Database, MeSH D007290

Interactions in context:
- Inosine Diphosphate inhibits the reaction [Cesium-137 results in increased expression of and affects the localization of H2AX protein modified form] (PMID 32941855)
- Inosine Diphosphate inhibits the reaction [Cesium-137 results in increased expression of and affects the localization of TP53BP1 protein] (PMID 32941855)

Effects on cell and tissue processes:
- Inosine Diphosphate inhibits the reaction [Cesium-137 results in increased cellular response to gamma radiation], in Bronchi, Epithelial Cells, Cell Line, Transformed (PMID 32941855)
- Inosine Diphosphate inhibits the reaction [Cesium-137 results in increased positive regulation of response to DNA damage stimulus], in Bronchi, Epithelial Cells, Cell Line, Transformed, Chromosomes (PMID 32941855)
- Inosine Diphosphate inhibits the reaction [[Cesium-137 results in increased positive regulation of response to DNA damage stimulus] which results in increased expression of and affects the localization of H2AX protein modified form], in Bronchi, Epithelial Cells, Cell Line, Transformed, Chromosomes (PMID 32941855)
- Inosine Diphosphate inhibits the reaction [[Cesium-137 results in increased positive regulation of response to DNA damage stimulus] which results in increased expression of and affects the localization of TP53BP1 protein], in Bronchi, Epithelial Cells, Cell Line, Transformed, Chromosomes (PMID 32941855)
